# Amcasertib (USAN/INN)
KEGG drug D10903

Properties
* Formula: C31H33N5O2S
* Exact mass: 539.2355
* Mol weight: 539.69

Efficacy
* Antineoplastic, Cell death inducer

Targets
* NANOG

Pathways of the targets
* Signaling pathways regulating pluripotency of stem cells (hsa04550)

Classification
* Target-based classification of drugs > Not elsewhere classified > Genetic information processing > Transcription factor > NANOG

Cross-references
* CAS: 1129403-56-0
* PubChem: 340650306
